Canonical and non-canonical Wnt signaling manipulation during E
Bacterial Manipulation of Wnt Signaling: A Host-Pathogen Tug-of-Wnt. Madison R. Rogan, et al. Front Immunol. 2019;10:2390. PMC6811524, F5

Canonical and non-canonical Wnt signaling manipulation during E. chaffeensis infection of monocytes. (1) E. chaffeensis dense-cored cells express surface proteins TRP32 and TRP120 that stimulate phagocytosis in a Wnt signaling-dependent manner, potentially through interaction with the Wnt receptor complex and stimulation of non-canonical Wnt pathways to induce cytosolic Ca2+ flux and cytoskeletal reorganization. (2) Pathway activity during bacterial entry as well as T1SS secreted effectors TRP32 and TRP120 direct stimulation of PI3K-AKT signaling facilitates mTOR activation which prevents fusion of the bacterial replicative autophagosome with the lysosome. During infection, the secreted TRP effectors localize to the host cytoplasm where they interact with proteins involved in Wnt signaling (3) as well as translocate to the nucleus where they bind host DNA within the promoter regions of Wnt target genes or directly interact with transcriptional regulators of Wnt target genes (4).

Possible Homo sapiens genes, matched automatically to the figure's text: DAAM1, APC, RHOA, GSK3B, MTOR, CDC42, CTNNB1, IRF2BP2, DAZAP2, ARID1B, KDM6B
